Reaction: (S)-malate (MNXM1107192) + MK-8 (MNXM1370053) = Menaquinol 8 (MNXM1368769) + oxaloacetate (MNXM46)
Mass and charge balanced.
Compounds:
- (S)-malate (MNXM1107192; chebi:15589), C4H4O5, charge -2, SMILES O=C([O-])C[C@H](O)C(=O)[O-]
- MK-8 (MNXM1370053; chebi:205208), C51H72O2, charge 0, SMILES CC(C)=CCCC(C)=CCCC(C)=CCCC(C)=CCCC(C)=CCCC(C)=CCCC(C)=CCCC(C)=CCC1=C(C)C(=O)C2=C(C=CC=C2)C1=O
- Menaquinol 8 (MNXM1368769; biggM:mql8), C51H74O2, charge 0, SMILES CC(C)=CCCC(C)=CCCC(C)=CCCC(C)=CCCC(C)=CCCC(C)=CCCC(C)=CCCC(C)=CCC1=C(O)C2=C(C=CC=C2)C(O)=C1C
- oxaloacetate (MNXM46; chebi:16452), C4H2O5, charge -2, SMILES O=C([O-])CC(=O)C(=O)[O-]

The same reaction in each source database:
- BiGG: Menaquinol 8 + Oxaloacetate = L-Malate + Menaquinone 8

Names: Malate dehydrogenase (menaquinone 8 as acceptor)

Source identifiers: BiGG MDH3
MetaNetX MNXR195500
